# Phytochemical Compounds (part 2 of 3)
KEGG BRITE hierarchy br08003

## Flavonoids
    C16298 Cyanidin 5-O-glucoside
    C08639 Cyanin
    C16312 Delphin
    C16301 Delphinidin 3-O-(6''-O-malonyl-beta-D-glucoside)
    C12138 Delphinidin 3-O-glucoside
    C16313 Delphinidin 3-glucoside 5-caffoyl-glucoside
    C16351 Delphinidin 3-O-beta-D-glucoside 5-O-(6-coumaroyl-beta-D-glucoside)
    C16304 Delphinidin 3-O-(6''-O-malonyl)-beta-glucoside-3'-O-beta-glucoside
    C16307 Delphinidin 3-O-sophoroside
    C16367 Delphinidin 3-O-(6-caffeoyl-beta-D-glucoside)
    C16290 Delphinidin 3-O-3'',6''-O-dimalonylglucoside
    C16294 Delphinidin-3-(p-coumaroyl)-rutinoside-5-glucoside
    C16370 Delphinidin 3-(6-p-coumaroyl)glucoside
    C16314 Delphinidin 3,5,3'-triglucoside
    C08641 Gentiodelphin
    C08642 Heavenly blue anthocyanin
    C08652 Luteolinidin
    C08653 Malonylawobanin
    C16299 Malonylshisonin
    C08716 Malvidin
    C12140 Malvidin 3-O-glucoside
    C16296 Malvidin-3-(p-coumaroyl)-rutinoside-5-glucoside
    C08718 Malvin
    C08723 Monardaein
    C05904 Pelargonidin
    C12137 Pelargonidin 3-O-glucoside
    C12640 Pelargonidin 3-O-(6-caffeoyl-beta-D-glucoside) 5-O-beta-D-glucoside
    C12642 Pelargonidin 3-O-(6-O-malonyl-beta-D-glucoside)
    C12644 Pelargonidin 3-O-rutinoside
    C12645 Pelargonidin 3-O-rutinoside 5-O-beta-D-glucoside
    C16288 Pelargonidin 3-O-3'',6''-O-dimalonylglucoside
    C16297 Pelargonidin 3-O-(6-caffeoyl-beta-D-glucoside)
    C16305 Pelargonidin 3-O-sophoroside
    C16349 Pelargonidin 3-O-beta-D-glucoside 5-O-(6-coumaroyl-beta-D-glucoside)
    C16368 Pelargonidin 3-(6-p-coumaroyl)glucoside
    C16371 Pelargonidin 3-glucoside 5-caffeoylglucoside
    C12139 Petunidin 3-O-glucoside
    C16295 Petunidin-3-(p-coumaroyl)-rutinoside-5-glucoside
    C08725 Pelargonin
    C16293 Peonidin-3-(p-coumaroyl)-rutinoside-5-glucoside
    C08728 Riccionidin A
    C08729 Rosinidin
    C12647 Salvianin
    C12641 4'''-Demalonylsalvianin
    C16302 Ternatin A1
    C16303 Ternatin C5
    C16315 Tulipanin
Isoflavonoids
  Isoflavanes
    C16187 7,2'-Dihydroxy-4'-methoxy-isoflavanol
    C14131 Equol
    C10421 Glabridin
    C10425 Hispaglabridin A
    C10495 Lotisoflavan
    C10507 Mucronulatol
    C10515 (-)-Phaseollinisoflavan
    C10526 (-)-Sativan
    C10540 Vestitol
    C16225 (-)-Vestitol
  Isoflavanones
    C02675 Dihydrobiochanin A
    C10204 Cajanol
    C10207 Cyclokievitone
    C10415 (+-)-Dalbergioidin
    C10416 Dalpanin
    C10418 5-Deoxykievitone
    C16190 2,7-Dihydroxy-4'-methoxyisoflavanone
    C10419 Ferreirin
    C03567 2'-Hydroxydihydrodaidzein
    C12631 2-Hydroxy-2,3-dihydrogenistein
    C01590 Kievitone
    C02549 Kievitone hydrate
    C10530 Sophoraisoflavanone A
    C16227 (+)-Sophorol
    C16228 (-)-Sophorol
    C15567 2,7,4'-Trihydroxyisoflavanone
    C16233 2,6,7,4'-Tetrahydroxyisoflavanone
    C00786 (-)-Vestitone
  Isoflavones
    C10199 Afrormosin
    C00814 Biochanin A
    C05376 Biochanin A-beta-D-glucoside
    C12625 Biochanin A 7-O-(6-O-malonyl-beta-D-glucoside)
    C10201 Betavulgarin
    C10202 Bowdichione
    C12135 2'-Hydroxybiochanin A
    C10203 Cajanin
    C01562 Calycosin
    C10216 Daidzin
    C10208 Daidzein
    C02495 2'-Hydroxydaidzein
    C16226 2',7-Dihydroxy-4',5'-methylenedioxyisoflavone
    C00858 Formononetin
    C16222 Formononetin 7-O-glucoside-6''-O-malonate
    C02920 2'-Hydroxyformononetin
    C12125 Isoformononetin
    C06563 Genistein
    C09126 Genistein 7-O-beta-D-glucoside
    C10420 Genistein 8-C-glucoside
    C12134 2'-Hydroxygenistein
    C16188 7-Hydroxy-2',4',5'-trimethoxyisoflavone
    C14536 Glycitein
    C16195 Glycitin
    C10465 Iridin
    C10467 Irilone
    C10471 Irisolidone
    C10498 Luteone
    C10486 Licoisoflavone A
    C07290 7-O-Methylluteone
    C16191 Malonyldaidzin
    C16192 Malonylgenistin
    C16197 Malonylglycitin
    C10509 Ononin
    C10510 Orobol
    C10513 Paniculatin
    C10518 Piscerythramine
    C10519 Pomiferin
    C10520 Pratensein
    C10521 Prunetin
    C10522 Pseudobaptigenin
    C10524 Puerarin
    C10527 Sayanedine
    C10533 Tectoridin
    C10534 Tectorigenin
    C10536 Texasin
    C14313 3',4',7-Trihydroxyisoflavone
    C10542 Wighteone
  3-Arylcoumarins
    C10491 Lonchocarpenin
  Pterocarpans
    C10198 (-)-Acanthocarpan
    C10200 Anhydroglycinol
    C10206 Cristacarpin
    C04271 3,9-Dihydroxypterocarpan
    C01263 3,6,9-Trihydroxypterocarpan
    C10461 4-Hydroxyhomopterocarpin
    C15509 Glyceocarpin
    C01701 (-)-Glyceollin I
    C10422 (-)-Glyceollin II
    C15511 Glyceollin III
    C15510 4-Glyceollidin
    C10424 Hildecarpin
    C16229 (+)-Maackiain
    C10502 (-)-Maackiain
    C16231 (-)-Maackiain-3-O-glucosyl-6''-O-malonate
    C16230 (+)-6a-Hydroxymaackiain
    C10503 (-)-Medicarpin
    C01729 (+)-Medicarpin
    C16224 Medicarpin 3-O-glucoside-6'-malonate
    C16223 (-)-Medicocarpin
    C10508 (-)-Nissolin
    C05230 Phaseollidin
    C10514 (-)-Phaseollin
    C10516 Pisatin
    C10531 (-)-Sparticarpin
    C10538 Trifolirhizin
    C10539 (-)-Variabilin
  Coumestanes
    C10205 Coumestrol
    C10523 Psoralidin
    C10529 Sojagol
    C10541 Wedelolactone
  Rotenones
    C10417 Deguelin
    C10506 Millettone
    C10512 Pachyrrhizone
    C07593 Rotenone
    C10525 Rotenonone
    C10464 12a-Hydroxyrotenone
    C10532 Sumatrol
    C10535 Tephrosin
    C10537 Toxicarol
  2-Arylbenzofurans
    C08732 Albafuran A
    C08844 Moracin A
    C08846 Mulberrofuran A
    C08974 Sainfuran
    C08993 Vignafuran
Complex flavonoids
  Biflavonoids and polyflavonoids
    C10017 Agathisflavone
    C10018 Amentoflavone
    C10034 Cupressuflavone
    C10048 Ginkgetin
    C10057 Hinokiflavone
    C09758 Isochamaejasmin
    C09761 Kolaflavanone
    C09763 Manniflavanone
    C10505 (R)-4-Methoxydalbergione
    C10179 Robustaflavone
    C10182 Sciadopitysin
  Proanthocyanidins
    C10209 Afzelechin-(4alpha->8)-afzelechin
    C10222 Cinnamtannin A4
    C09726 Dracorubin
    C10221 Epicatechin-(4beta->8)-ent-epicatechin
    C10223 Epigallocatechin-(4beta->8)-epicatechin-3-O-gallate ester
    C10225 ent-Fisetinidol-(4beta->8)-catechin-(6->4beta)-ent-fisetinidol
    C10227 Gallocatechin-(4alpha->8)-epigallocatechin
    C10228 Gambiriin C
    C10231 Guibourtinidol-(4alpha->6)-catechin
    C10233 Kandelin A-1
    C10234 Mahuannin D
    C10237 Proanthocyanidin A2
    C10238 Procyanidin B4
    C10239 Robinetinidol-(4alpha->8)-catechin-(6->4alpha)-robinetinidol
    C09972 Theasinensin A
  Diels-Alder adduct of chalcone
    C10099 Kuwanone G
    C10100 Kuwanone H
    C08928 Mulberrofuran C
    C09834 Sanggenon C
    C09835 Sanggenon D

## Phenylpropanoids
Monolignols
  Caffeate derivatives
    C01197 Caffeate
    C12206 Caffeyl alcohol
    C10945 Caffeic aldehyde
    C00323 Caffeoyl-CoA
    C00852 Chlorogenate
    C10468 Isochlorogenic acid b
    C17147 Neochlorogenic acid
    C06224 3,4-Dihydroxystyrene
    C10434 5-O-Caffeoylshikimic acid
  Coniferyl alcohol derivatives
    C00590 Coniferyl alcohol
    C02666 Coniferyl aldehyde
    C00761 Coniferin
    C10448 Dihydroconiferyl alcohol
    C01494 Ferulate
    C00406 Feruloyl-CoA
    C05619 5-Hydroxyferulate
    C12203 5-Hydroxyferuloyl-CoA
    C17855 Coniferyl ferulate
  Paracoumaryl alcohol derivatives
    C02646 4-Coumaryl alcohol
    C00811 4-Coumarate
    C00223 p-Coumaroyl-CoA
    C02947 4-Coumaroylshikimate
    C05608 4-Hydroxycinnamyl aldehyde
    C05855 4-Hydroxycinnamyl alcohol 4-D-glucoside
  Sinapate derivatives
    C00482 Sinapate
    C00933 Sinapine
    C02325 Sinapyl alcohol
    C00411 Sinapoyl-CoA
    C01175 1-O-Sinapoyl-beta-D-glucose
    C01533 Syringin
    C02887 Sinapoyl malate
    C05610 Sinapoyl aldehyde
    C12204 5-Hydroxyconiferaldehyde
    C12205 5-Hydroxyconiferyl alcohol
  Others
    C10428 Anethole
    C16930 Chavicol
    C10426 1'-Acetoxychavicol acetate
    C00423 trans-Cinnamate
    C00540 Cinnamoyl-CoA
    C00903 Cinnamaldehyde
    C01772 trans-2-Hydroxycinnamate
    C05158 trans-beta-D-Glucosyl-2-hydroxycinnamate
    C05838 cis-2-Hydroxycinnamate
    C05839 cis-beta-D-Glucosyl-2-hydroxycinnamate
    C10451 Elemicin
    C10452 Estragole
    C10453 Eugenol
    C10480 Myristicin
Lignans
  Lignans
    C10544 1-Acetoxypinoresinol
    C10545 Arctigenin
    C10546 Austrobailignan 1
    C10547 Burseran
    C17808 Clemaphenol A
    C10552 4'-Demethyldeoxypodophyllotoxin
    C10553 4'-Demethylpodophyllotoxin
    C10555 Deoxygomisin A
    C10556 Deoxypodophyllotoxin
    C10557 Dihydroanhydropodorhizol
    C10558 Dihydrocubebin
    C10559 Diphyllin
    C10561 (+)-Eudesmin
    C16957 Fargesin
    C10616 (+)-Galbacin
    C17814 Gomisin B
    C10621 Gomisin L1 methyl ether
    C10622 Grandisin
    C10627 Hinokinin
    C10633 Justicidin A
    C10636 Justicidin B
    C10646 (+)-Lariciresinol
    C20454 (-)-Lariciresinol
    C10657 Magnosalicin
    C10658 Magnoshinin
    C10682 Matairesinol
    C10551 Morelensin
    C10707 Neoisostegane
    C10719 Nordihydroguaiaretic acid
    C10725 Nortrachelogenin
    C10728 Otobain
    C10729 alpha-Peltatin
    C10730 beta-Peltatin A methyl ether
    C10737 Phrymarolin I
    C10746 Phyllanthin
    C10871 Picropodophyllin
    C05366 (+)-Pinoresinol
    C20455 (-)-Pinoresinol
    C10873 Plicatic acid
    C10874 Podophyllotoxin
    C10875 Podophyllotoxone
    C10877 Prostalidin A
    C10879 Saucernetin
    C10880 Savinin
    C10881 Schisantherin A
    C10893 Schizandrin C
    C20456 (+)-Secoisolariciresinol
    C18167 (-)-Secoisolariciresinol
    C10882 Sesamin
    C10883 Sesamolinol
    C10884 Sesartemin
    C10886 Steganacin
    C10887 Styraxin
    C10889 (+)-Syringaresinol
    C10891 Trachelogenin
    C10892 (+)-Veraguensin
    C10894 Yangambin
  Lignan glycosides
    C16915 Arctiin
    C10548 Cleistanthin A
    C10560 Eucommin A
    C17048 Forsythin
    C10870 Phyllanthostatin A
    C17529 (-)-Pinoresinol glucoside
    C10876 Podorhizol beta-D-glucoside
    C10885 Simplexoside
    C10890 (+)-Syringaresinol O-beta-D-glucoside
  Neolignans
    C10550 Dehydrodieugenol
    C10554 Denudatin B
    C10446 Diferulic acid
    C10562 Eudesobovatol A
    C10563 Fargesone A
    C10574 Futoquinol
    C10630 Honokiol
    C10638 Kadsurenone
    C10640 Kadsurin A
    C10650 Licarin A
    C10651 Magnolol
    C10690 Megaphone
    C10878 Randainol
    C10888 Surinamensin
  Norlignans
    C10628 cis-Hinokiresinol
    C20133 Sugiresinol
  Sesquilignans and dilignans
Coumarins
  Coumarins
    C09056 Ammoresinol
    C05851 Coumarin
    C09147 Calanolide A
    C09206 Cichoriin
    C09216 Daphnoretin
    C09258 Decursin
    C09260 Dihydrosamidin
    C09261 Disenecionyl cis-khellactone
    C00796 Dicumarol
    C09262 (3'R,4'R)-3'-Epoxyangeloyloxy-4'-acetoxy-3',4'-dihydroseselin
    C09263 Esculetin
    C09264 Esculin
    C09265 Fraxetin
    C09266 Fraxin
    C03093 7,8-Dihydroxycoumarin
    C09268 Herniarin
    C09270 Isosamidin
    C09271 Leptodactylone
    C09273 Luvangetin
    C09277 Micromelin
    C09280 Osthol
    C09281 Ostruthin
    C09307 Pteryxin
    C09310 Samidin
    C09311 Scoparone
    C01527 Scopolin
    C01752 Scopoletin
    C09312 Seselin
    C09313 5,6,7-Trimethoxycoumarin
    C09315 Umbelliferone
    C09316 Visnadin
    C09317 Xanthyletin
  Furanocoumarins
    C09053 Alloimperatorin
    C09060 Angelicin
    C09116 Archangelicin
    C09123 Athamantin
    C00758 Bergaptol
    C01557 Bergapten
    C09141 Byakangelicin
    C09165 Chalepensin
    C09210 (R)-Columbianetin
    C09257 Decuroside III
    C09267 Heliettin
    C09269 Imperatorin
    C02162 Isopimpinellin
    C09272 Libanorin
    C09276 Marmesin
    C09278 Nodakenetin
    C09279 Nodakenin
    C09282 Oxypeucedanin
    C09283 Peucedanin
    C09284 Peucenidin
    C09285 Pimpinellin
    C09305 Psoralen
    C09308 Rutamarin
    C09309 Rutarin
    C09314 Trioxsalen
    C00841 Xanthotoxol
    C01864 Xanthotoxin

## Shikimate / acetate-malonate pathway derived compounds
Stilbenoids
  Stilbenes
    C10245 Astringin
    C10250 Chlorophorin
    C10264 3-Hydroxy-5-methoxy-6-prenylstilbene-2-carboxylic acid
    C10266 Isorhapontin
    C05901 Piceatannol
    C10275 Piceid
    C01745 Pinosylvin
    C10276 Pinosylvin methyl ether
    C10285 4-Prenylresveratrol
    C10287 Pterostilbene
    C03582 Resveratrol
    C10273 Oxyresveratrol
    C10288 Rhaponticin
  Bibenzyls
    C10247 Batatasin IV
    C10253 Demethylbatatasin IV
    C10254 Dihydropinosylvin
    C10255 Dihydroresveratrol
    C10256 4,4'-Dihydroxy-3,5-dimethoxydihydrostilbene
    C10259 Glepidotin C
    C10268 Lunularic acid
    C10269 Lunularin
    C10271 3'-O-Methylbatatasin III
    C10281 4-Prenyldihydropinosylvin
  Phenanthrenes
    C10244 Agrostophyllin
    C10246 Batatasin I
    C10265 Isobatatasin I
  Dihydrophenanthrenes
    C10251 Coelogin
    C10258 Flavidin
    C10267 Loroglossol
    C10272 Orchinol
  Miscellaneous stilbenoids
    C10262 Hydrangenol
    C10274 Phyllodulcin
  Stilbenoid dimers, stilbenoid oligomers and bis(bibenzyl)s
    C10248 Blestriarene B
    C10249 Canaliculatol
    C10252 Copalliferol B
    C10260 Gnetin A
    C10270 Marchantin A
    C10289 epsilon-Viniferin
Others
  Diarylheptanoids
    C10443 Curcumin
    C20211 Yakuchinone A
  Zingiber derived compounds
    C10462 [6]-Gingerol
    C17495 [8]-Gingerol
    C10482 6-Paradol
    C10494 [6]-Shogaol
    C17497 Zingerone

## Terpenoids
Hemiterpenoids (C5)
  C16521 Isoprene
Monoterpenoids (C10)
  Linear monoterpenes
    C09847 cis-Citral
    C09848 (R)-(+)-Citronellal
    C11384 (S)-(-)-Citronellal
    C09849 beta-Citronellol
    C11386 (-)-Citronellol
    C01500 Geraniol
    C01499 Geranial
    C00341 Geranyl diphosphate
    C09861 Geranyl acetate
    C17621 10-Hydroxygeraniol
    C17622 10-Oxogeranial
    C03985 Linalool
    C11389 (+)-Linalool
    C11388 (-)-Linalool
    C09863 Linalyl acetate
    C05308 Linalyl diphosphate
    C06074 Myrcene
    C09871 Nerol
    C02569 Neryl diphosphate
    C09873 beta-Ocimene
  Cyclic monoterpenes
    C09836 Ascaridole
    C01411 Borneol
    C01765 (+)-Borneol
    C01766 (-)-Borneol
    C11338 (1R,2S,4R)-(+)-Bornyl acetate
    C09837 (1S,2R,4S)-(-)-Bornyl acetate
    C03190 (+)-Bornyl-diphosphate
    C06076 Camphene
    C06304 (+)-Camphene
    C06305 (-)-Camphene
    C18369 dl-Camphor
    C00808 (+)-Camphor
    C00809 (-)-Camphor
    C11382 (+)-3-Carene
    C09839 (-)-3-Carene
    C09840 Carvacrol
    C11409 (+)-trans-Carveol
    C00964 (-)-trans-Carveol
    C11395 (4R,6R)-cis-Carveol
    C11408 (4S,6S)-cis-Carveol
    C11396 (1R,2R,4R)-Dihydrocarveol
    C11413 (1S,2S,4S)-Dihydrocarveol
    C11399 (1S,2S,4R)-Iso-dihydrocarveol
    C11397 (1R,2S,4R)-Neo-dihydrocarveol
    C11416 (1S,2R,4S)-Neo-dihydrocarveol
    C11400 (1S,2R,4R)-Neoiso-dihydrocarveol
    C01767 (-)-Carvone
    C11383 (+)-(S)-Carvone
    C09841 Carvone oxide
    C09843 Chrysanthenone
    C11394 (+)-Chrysanthenone
    C16909 1,4-Cineole
    C09844 1,8-Cineole
    C06575 p-Cymene
    C06576 p-Cumic alcohol
    C06577 p-Cumic aldehyde
    C09854 Diosphenol
    C09858 Evodone
    C09859 (1R,4S)-(-)-Fenchone
    C11387 (1S,4R)-(+)-Fenchone
    C02344 Fenchyl alcohol
    C06078 Limonene
    C06099 (+)-Limonene
    C00521 (-)-Limonene
    C07271 Limonene-1,2-epoxide
    C00400 (-)-Menthol
    C00553 (+)-Neomenthol
    C02904 p-Menthane-3,8-diol
    C09868 Menthofuran
    C11390 (+)-Menthone
    C00843 (-)-Menthone
    C11952 (+)-Isomenthone
    C09870 (-)-Menthyl acetate
    C16825 Neomenthyl acetate
    C11940 Myrtenic acid
    C11938 Myrtenol
    C11939 Myrtenal
    C11924 Perillic acid
    C02452 Perillyl alcohol
    C02576 Perillyl aldehyde
    C09875 (R)-(-)-alpha-Phellandrene
    C11391 (S)-(+)-alpha-Phellandrene
    C09877 (+)-beta-Phellandrene
    C11392 (-)-beta-Phellandrene
    C06077 Pinene
    C09880 alpha-Pinene
    C06306 (+)-alpha-Pinene
    C06308 (-)-alpha-Pinene
    C02759 alpha-Pinene-oxide
    C09882 beta-Pinene
    C06307 (-)-beta-Pinene
    C09898 alpha-Terpinene
    C09900 gamma-Terpinene
    C11941 Pinocarveol
    C09884 Pinocarvone
    C09887 Piquerol A
    C01951 Piperitenone
    C02289 Isopiperitenone
    C02485 (-)-Isopiperitenone
    C03039 (+)-trans-Piperitenol
    C01123 (-)-trans-Isopiperitenol
    C09885 (+)-Piperitone
    C09893 (+)-Pulegone
    C17623 (-)-Pulegone
    C11951 (+)-cis-Isopulegone
    C09896 Rotundifolone
    C16777 Sabinene
    C01868 (+)-Sabinone
    C02213 (+)-trans-Sabinol
    C02462 Sabinene hydrate
    C16772 alpha-Terpineol
    C09902 (R)-(+)-alpha-Terpineol
    C11393 (-)-alpha-Terpineol
    C12300 alpha-Terpinyl acetate
    C12301 beta-Terpinyl acetate
    C12302 gamma-Terpinyl acetate
    C09904 beta-Thujaplicin
    C09905 gamma-Thujaplicin
    C09908 Thymol
    C09909 Thymyl acetate
    C09906 Thujone
    C09911 Umbellulone
    C09913 Verbenone
  Iridoids
    C06069 Iridodial
    C09804 cis-trans-Nepetalactol
    C09785 (+)-Iridodial
    C06070 Iridotrial
    C09777 Dolichodial
    C11645 Lamioside
    C11671 Deutzioside
    C01433 Loganin
    C01512 Loganate
    C11636 7-Deoxyloganate
    C06071 Deoxyloganin
    C11673 Geniposidic acid
    C11672 10-Deoxygeniposidic acid
    C09765 Agnuside
    C09766 Allamandin
    C09768 Antirrhinoside
    C09769 Asperuloside
    C09771 Aucubin
    C09772 Boschnialactone
    C09773 Catalpol
    C09775 Catalposide
    C09776 Didrovaltratum
    C09778 Fulvoplumierin
    C09779 Gardenoside
    C09780 Genipin
    C09781 Geniposide
    C09783 Harpagoside
    C09784 Ipolamiide
    C09786 Iridomyrmecin
    C09787 Isoplumericin
    C09788 Monotropein
    C09790 (+)-Neomatatabiol
    C09791 Nepetalactone cis-trans-form
    C09792 Nepetalactone trans-cis-form
    C09795 Paederoside
    C09796 Plumericin
    C09797 Plumieride
    C09798 Scandoside methyl ester
    C09799 Specionin
    C09801 Valtratum
    C09802 Verbenalin
  Secoiridoids
    C09782 Gentiopicrin
    C01957 Secologanate
    C01852 Secologanin
    C09800 Swertiamarin
  Others
    C09845 Cinerin I
    C09846 Cinerin II
    C09842 Chrysanthemic acid
    C07594 Pyrethrin I
    C09894 Pyrethrin II
Sesquiterpenoids (C15)
  Farnesenes
    C09626 Canellal
    C09660 Dehydrongaione
    C16779 Dendrolasin
    C09665 alpha-Farnesene
    C09666 beta-Farnesene
    C01493 Farnesol
    C00448 Farnesyl diphosphate
    C19760 (2Z,6Z)-Farnesyl diphosphate
    C01126 trans-Farnesol
    C03220 2-cis,6-trans-Farnesol
    C03461 2-trans,6-trans-Farnesal
    C09704 Nerolidol
    C19746 (3R,6E)-Nerolidol
    C06111 Nerolidyl diphosphate
    C09689 Ipomeamarone
    C09694 Juvenile hormone III
    C09702 Mukaadial
    C09150 17-Oxogrindelic acid
    C09712 Polygodial
    C09748 Warburganal
  Germacrenes
    C09290 Alatolide
    C09297 Arctiopicrin
    C02004 Aristolochene
    C09304 Artemisiifolin
    C09349 Baileyin
    C09351 Budlein A
    C09353 Calaxin
    C09627 Capsidiol
    C09355 Chamissonin
    C09356 Chamissonin diacetate
    C09361 Chromolaenide
    C09362 Cnicin
    C09382 Costunolide
    C09388 Deoxyelephantopin
    C09395 Deacetyleupaserrin
    C19708 5-Epiaristolochene
    C09401 Eleganin
    C09402 Elephantin
    C09403 Elephantopin
    C09405 Enhydrin
    C09407 Eremantholide A
    C09412 Erioflorin acetate
    C09413 Erioflorin methacrylate
    C09427 Eupacunin
    C09428 Eupacunolin
    C09429 Eupacunoxin
    C09431 Eupaformonin
    C09432 Eupaformosanin
    C09433 Eupahyssopin
    C09436 Eupaserrin
    C09437 Eupatocunin
    C09439 Eupatocunoxin
    C09440 Eupatolide
    C09442 Eupatoriopicrin
    C16141 (+)-Germacrene A
    C19678 Germacrene A acid
    C09672 Germacrene B
    C19747 Germacrene C
    C19619 (+)-Germacrene D
    C16142 (-)-Germacrene D
    C16143 Germacradienol
    C19676 Germacra-1(10),4,11(13)-trien-12-ol
    C19677 Germacra-1(10),4,11(13)-trien-12-al
    C16286 Geosmin
    C09463 Glaucolide A
    C09465 Glaucolide B
    C09466 Glechomanolide
    C09467 Goyazensolide
    C09474 Heliangin
    C09475 Hiyodorilactone A
    C09477 Hydroxyvernolide
    C09497 Lipiferolide
    C09491 Laserolide sesqui
    C09492 Laurenobiolide sesqui
    C09493 Liatrin sesqui
    C09495 Linderane sesqui
    C09500 Melampodin A sesqui
    C09501 Melampodinin sesqui
    C09506 Michelenolide
    C09511 Mikanolide
    C09397 Dihydromikanolide
    C09512 Molephantin
    C09513 Molephantinin
    C09517 Niveusin C
    C09518 Nobilin
    C09520 Onopordopicrin
    C09521 Orizabin
    C09522 Ovatifolin
    C09536 Pyrethrosin
    C07609 Parthenolide
    C09526 1-Peroxyferolide
    C09527 Phantomolin
    C09533 Provincialin
    C09535 Pycnolide
    C09540 Ridentin
    C09542 Salonitenolide
    C09548 Scorpioidin
    C09554 Tagitinin F
    C09556 Tamaulipin A
    C09564 Tulipinolide
    C09566 epi-Tulipinolide
    C09568 epi-Tulipinolide diepoxide
    C09572 Ursiniolide A
    C09583 Vernolide
    C09585 Vernomygdin
    C09586 Viguiestenin
  Bisabolanes
    C17954 Albaflavenone
    C17953 (5S)-Albaflavenol
    C17955 (5R)-Albaflavenol
    C16028 Amorpha-4,11-diene
    C09621 (-)-alpha-Bisabolol
    C20479 (+)-epi-alpha-Bisabolol
    C19749 (E)-alpha-Bisabolene
    C16775 (S)-beta-Bisabolene
    C16814 gamma-Bisabolene
    C19748 (E)-gamma-Bisabolene
    C17088 alpha-Bergamotene
    C19735 (-)-endo-alpha-Bergamotene
    C19737 (+)-endo-beta-Bergamotene
    C09631 alpha-Cedrol
    C18245 8-epi-Cedrol
    C09630 alpha-Cedrene
    C16269 (+)-epi-Isozizaene
    C09693 Juvabione
    C09657 Dehydrojuvabione
    C19752 (S)-beta-Macrocarpene
    C19755 Patchoulol
    C09705 Patchouli alcohol
    C09718 beta-Santalene
    C19736 (+)-alpha-Santalene
    C17277 (+)-Valencene
    C12142 Vetispiradiene
    C17065 Sesquicarene
    C19711 Solavetivol
    C09737 Solavetivone
    C09723 beta-Selinene
    C19742 (+)-delta-Selinene
    C01860 Trichodiene
  Humulenes
    C09623 Buddledin A
    C09629 beta-Caryophyllene
    C19973 (+)-beta-Caryophyllene
    C09691 Isocaryophyllene
    C09684 Humulene
    C16829 gamma-Humulene
    C09699 Longifolene
    C01841 Pentalenene
    C19939 Pentalen-13-al
  Cadinanes
    C09625 beta-Cadinene
    C19738 (-)-gamma-Cadinene
    C06394 delta-Cadinene
    C19741 (+)-Cubenene
    C07667 Gossypol
    C19753 cis-Muurola-3,5-diene
    C19754 cis-Muurola-4(14),5-diene
  Eudesmanes
    C09289 Alantolactone
    C09484 Isoalantolactone
    C09344 Artemisin
    C09383 alpha-Cyclocostunolide
    C09384 beta-Cyclocostunolide
    C09404 Encelin
    C09414 Eriolangin
    C09663 alpha-Eudesmol
    C09664 beta-Eudesmol
    C17124 gamma-Eudesmol
    C09651 Cycloeudesmol
    C19893 10-epi-gamma-Eudesmol
    C09450 Farinosin
    C09454 Frullanolide
    C09470 Granilin
    C09675 Guaiazulene
    C20174 delta-Guaiene
    C09676 Guaiol
    C20161 alpha-Guaiene
    C09488 Ivalin
    C09498 Ludovicin A
    C09544 Santamarin
    C02206 alpha-Santonin
    C09545 beta-Santonin
    C02771 1,2-Dihydrosantonin
    C09600 Vulgarin
  Guaianolide
    C09286 Absinthin
    C09287 Achillin
    C09288 Acroptilin
    C09296 Archangelolide
    C09298 Arctolide
    C09301 Artabsin
    C09302 Artecanin
    C09303 Arteglasin A
    C09354 Canin
    C09358 Chlorochrymorin
    C09359 Chlorohyssopifolin A
    C09385 Cynaropicrin
    C09387 Dehydrocostus lactone
    C09392 8-Deoxylactucin
    C09394 Desacetoxymatricarin
    C09396 Dihydrogriesenin
    C09406 Eremanthin
    C09416 Eupachlorin
    C09417 Eupachlorin acetate
    C09425 Eupachloroxin
    C09434 Euparotin
    C09435 Euparotin acetate
    C09443 Eupatoroxin
    C09447 10-epi-Eupatoroxin
    C09448 Eupatundin
    C09449 Euponin
    C09453 Florilenalin
    C09455 Gaillardin
    C09456 Geigerin
    C09468 Gradolide
    C09469 Graminiliatrin
    C09472 Grosshemin
    C09476 7alpha-Hydroxydehydrocostus lactone
    C09486 Isomontanolide
    C09489 Lactucin
    C09490 Lactupicrin
    C09507 Micheliolide
    C09530 Pleniradin
    C09532 Polhovolide
    C09534 Pseudoivalin
    C09547 Saupirin
    C09551 Spicatin
    C09561 Thapsigargin
    C09562 Tomentosin
    C09563 Trilobolide
    C09578 Vernoflexin
    C09579 Vernoflexuoside
    C09587 Viscidulin B
    C09601 Xanthatin
    C09602 Xanthinin
    C09603 Xanthumin
    C09605 Xerantholide
    C09606 Zaluzanin C
  Pseudoguaianolide
    C09291 Amaralin
    C09292 Ambrosin
    C09293 Angustibalin
    C09299 Arnicolide A
    C09300 Aromaticin
    C09346 Autumnolide
    C09363 Conchosin A
    C09373 Conchosin B
    C09378 Confertin
    C09381 Coronopilin
    C09386 Damsin
    C09451 Fastigilin B
    C09452 Fastigilin C
    C09473 Helenalin
    C09480 Hymenoflorin
    C09481 Hymenolin
    C09482 Hymenoxon
    C09483 Inulicin
    C09485 Isohelenol
    C09487 Isotenulin
    C09494 Ligulatin B
    C09496 Linifolin A
    C09503 Mexicanin E
    C09504 Mexicanin I
    C09510 Microlenin
    C09514 Multigilin
    C09515 Multiradiatin
    C09516 Multistatin
    C09523 Parthenin
    C09525 Paucin
    C09531 Plenolin
    C09539 Radiatin
    C09552 Stramonin B
    C09557 Tenulin
    C09559 Tetraneurin A
    C09560 Tetraneurin E
    C09574 Vermeerin
  Tutinolide
    C09379 Coriamyrtin
    C09570 Tutin
  Others
    C09059 Alectrol
    C09294 Anisatin
    C09295 Arbusculin A
    C09538 Artemisinin
    C09345 Artemorin
    C20181 Avermitilol
    C09350 Bakkenolide A
    C19740 (+)-alpha-Barbatene
    C09628 Carotol
    C09632 Centarol
    C09633 Chamazulene
    C09635 alpha-Chamigrene
    C09637 beta-Chamigrene
    C09638 Cinnamodial
    C09374 Confertiflorin
    C09376 Confertifolin
    C09639 alpha-Copaene
    C09645 Cuauhtemone
    C09647 alpha-Cubebene
    C09648 beta-Cubebene
    C09649 alpha-Curcumene
    C20179 gamma-Curcumene
    C09652 Daucol
    C09653 Debneyol
    C09658 Dehydromyodesmone
    C09673 Glutinosone
    C19734 (-)-alpha-Gurjunene
    C09677 Helminthosporal
    C09678 Helminthosporol
    C09679 Helminthosporoside A
    C09680 Hemigossypol
    C09681 Hernandulcin
    C09682 Himachalol
    C09686 Hydroxyisopatchoulenone
    C09685 10beta-Hydroxy-6beta-isobutyrylfuranoeremophilane
    C09399 Drimenin
    C19743 Drimenol
    C19744 (+)-Epicubenol
    C09408 Eremofrullanolide
    C09409 Eremophilenolide
    C09690 alpha-Irone
    C11350 (+)-trans-alpha-Irone
    C09695 Lacinilene C 7-methyl ether
    C09697 Laserpitin
    C09698 Ledol
    C09700 Lubimin
    C09508 Microhelenin A
    C09509 Microhelenin C
    C09499 Matricin
    C09502 Mellitoxin
    C09706 Petasin
    C09707 Phaseic acid
    C09708 Phomenone
    C09709 Phytuberin
    C09528 Picrotin
    C09529 Picrotoxinin
    C09710 Pinguisone
    C19756 Presilphiperfolan-8beta-ol
    C09714 Rhipocephalin
    C09715 Rishitin
    C09717 Rugosal A
    C09719 alpha-Santalol
    C09720 beta-Santalol
    C09722 Seiricardine A
    C09725 Shiromodiol diacetate
    C09729 alpha-Sinensal
    C09730 beta-Sinensal
    C09739 Tetradymol
    C09740 Thujopsene
    C09743 Valerenic acid
    C09744 alpha-Vetivone
    C09745 beta-Vetivone
    C09576 Vernodalin
    C09577 Vernodalol
    C09582 Vernolepin
    C09584 Vernomenin
    C09749 alpha-Ylangene
    C09750 Zingiberene
    C09607 Zexbrevin B
Diterpenoids (C20)
  Linear diterpenes
    C09094 Geranylgeraniol
    C00353 Geranylgeranyl diphosphate
